Candidate Homo sapiens genes, from OCR of the figure and alias matching: STAT2, CISH, TYK2, STAT1, JAK1, STAT3, JAK3, STAT5A, JAK2, STAT6, STAT4, STAT5B

Caption: The JAK/STAT signaling pathway. After cytokine binding to the cytokine receptor, JAK becomes activated and phosphorylates tyrosine residues of the cytokine receptor to create docking sites for STAT. After STAT phosphorylation and activation, STATs form dimers and translocate into the nucleus where they activate the transcription of target genes. STATs are negatively regulated by several mechanisms such as SOCS and PIAS. SOCS = suppressors of cytokine signaling; PIAS = protein inhibitors of activated STAT. (Color version of figure is available online.)
Paper: The role of the Janus kinase family/signal transducer and activator of transcription signaling pathway in fibrotic renal disease. Futoshi Matsui, et al. J Surg Res. ;178(1):339-345. PMC4867197, F1
Pathway figure: JAK/STAT signaling pathway
